EC 3.2.1.3: glucan 1,4-alpha-glucosidase (BRENDA) (part 6 of 16)
Thermal stability in Thermoplasma acidophilum: 70 °C (no loss of activity after 24 h, 90% loss of activity after 60 h) [Serour 2002]; 80 °C (no loss of activity after 24 h, 90% loss of activity after 60 h) [Serour 2002]; 90 °C (no loss of activity after 12 h, 50% loss of activity after 24 h) [Serour 2002]; Ca2+ and Na+ highly increase the thermal stability of the enzyme [Dock 2008]; 50 °C (purified recombinant enzyme, 48 h, 25% increased activity) [Dock 2008]; 80 °C (purified recombinant enzyme, half-life in absence of Ca2+ is 15 min, in presence of 5 mM Ca2+ is 2 h) [Dock 2008]; 90 °C (purified recombinant enzyme, 4 min, 2% of maximal activity remaining in absence of Ca2+, 68% in presence of 5 mM Ca2+) [Dock 2008]
Stability in Thermoplasma acidophilum: Ca2+ and Na+ highly increase the stability of the enzyme [Dock 2008]
Cloning in Thermoplasma acidophilum: gene taGA, DNA and amino acid sequence determination and anaylsis, expression in Escherichia coli [Dock 2008]
Purification in Thermoplasma acidophilum: Superdex 200, Superose 12 [Serour 2002]; recombinant enzyme 22fold from Escherichia coli to homogeneity using heat treatment, anion exchange chromatography, and gel filtration [Dock 2008]; ultrafiltration, gel filtration [Kumar 2009]
Application in Thermoplasma acidophilum: food industry (ethanol production, production of sugars) [Kumar 2009]
Names used in Thermoplasma acidophilum: amyloglucosidase [Dock 2008]; gamma-amylase [Dock 2008]; glucoamylase [Dock 2008, Kumar 2009]; TagA [Dock 2008]

Protein in Aspergillus oryzae: studied in [Ono 1988, Kleinman 1988, Carter 1987, Manjunath 1983, Mitsue 1979, Norouzian 2005, Kumar 2009]; RIB-40, glucoamylase I, II and III [Razzaque 1978]; gene glaB [te Biesebeke 2005]; glaA (P36914) [Kotaka 2008]
Reaction and mechanism in Aspergillus oryzae: (alpha-D-glucopyranosyl-(1-4))n-alpha-D-glucopyranose + H2O = (alpha-D-glucopyranosyl-(1-4))n-1-alpha-D-glucopyranose + beta-D-glucopyranose (cleavage of alpha-1,4-linkages is preferred to cleavage of alpha-1,6-linkages) [Norouzian 2005]
Natural substrates and products in Aspergillus oryzae: different regulation mechanisms, the regulation is influenced by carbohydrate degradation and consumption under different culture conditions, overview [te Biesebeke 2005]; starch + H2O -> beta-D-glucose + ? (the starch binding domain of glucoamylase plays an active role in hydrolyzing raw starch and supports the enzyme adsorption to the cell wall where local increase of enzyme concentration may result in enhanced glucose flow to the cell) [Norouzian 2005]; starch + H2O -> starch + beta-D-glucose (the enzyme is required for degradation of raw starch) [Norouzian 2005]
Substrates and products in Aspergillus oryzae: amylose + H2O -> glucose + ? [Ono 1988, Manjunath 1983, Mitsue 1979, Razzaque 1978]; glycogen + H2O -> glucose + ? [Ono 1988, Kleinman 1988, Razzaque 1978]; maltoheptaose + H2O -> ? [Ono 1988, Kleinman 1988]; maltohexaose + H2O -> ? [Ono 1988, Kleinman 1988]; maltopentaose + H2O -> ? [Ono 1988, Kleinman 1988, Manjunath 1983]; maltose + H2O -> 2 glucose [Ono 1988, Kleinman 1988, Manjunath 1983, Mitsue 1979, Razzaque 1978]; maltotetraose + H2O -> ? [Ono 1988, Kleinman 1988, Manjunath 1983]; maltotriose + H2O -> maltose + glucose [Ono 1988, Kleinman 1988, Manjunath 1983, Mitsue 1979]; starch + H2O -> glucose + ? (soluble; product: beta-glucose and maltooligosaccharides) [Ono 1988]; amylopectin + H2O -> D-glucose + ? [Kleinman 1988, Manjunath 1983, Mitsue 1979]; dextrin + H2O -> ? [Kleinman 1988]; starch + H2O -> glucose + ? (soluble) [Kleinman 1988, Mitsue 1979, Razzaque 1978]; dextrin + H2O -> ? (beta-limit dextrin) [Manjunath 1983, Mitsue 1979, Razzaque 1978]; beta-cyclodextrin + H2O -> ? (no activity) [Mitsue 1979]; dextran + H2O -> ? (no activity) [Mitsue 1979]; methyl-alpha-D-glucoside + H2O -> methanol + alpha-D-glucose (no activity) [Mitsue 1979]; pullulan + H2O -> ? (no activity) [Mitsue 1979]; starch + H2O -> beta-D-glucose + ? (the enzyme hydrolyzes alpha-1,4 glycosidic linkages in raw, sparsely soluble or soluble starches and related oligosaccharides with the inversion of the anomeric configuration to produce beta-glucose) [Norouzian 2005]; starch + H2O -> starch + beta-D-glucose (the enzyme contains 7 subsites for substrate binding, subsite affinities) [Norouzian 2005]; p-nitrophenyl-alpha-D-glucopyranoside + H2O -> p-nitrophenol + D-glucose [Kumar 2009]
Metals and ions in Aspergillus oryzae: Ba2+ (stimulates activity) [Kumar 2009]; Ca2+ (stimulates activity) [Kumar 2009]; Co2+ (stimulates activity) [Kumar 2009]; Cu2+ (inhibitor and activator) [Kumar 2009]; Fe2+ (stimulates activity) [Kumar 2009]; Mg2+ (stimulates activity) [Kumar 2009]; Mn2+ (inhibitor and activator) [Kumar 2009]; Na+ (stimulates activity) [Kumar 2009]; Sn2+ (stimulates activity) [Kumar 2009]; Zn2+ (inhibitor and activator) [Kumar 2009]
Inhibitors (-) in Aspergillus oryzae: acarbose (0.1 mM, 93.2% loss of activity) [Ono 1988]; 1,2,7-trihydroxyindolizidine [Kumar 2009]; 1,7-dihydroxyindolizidine [Kumar 2009]; 1-deoxynojirimycin [Kumar 2009]; 2-Amino-2-ethyl-1,3-propanediol [Kumar 2009]; 2-epilentiginosine [Kumar 2009]; 4-chloromercuribenzoate [Kumar 2009]; Ag+ [Kumar 2009]; alpha-cyclodextrin [Kumar 2009]; amino alcohols [Kumar 2009]; beta-cyclodextrin [Kumar 2009]; Ca2+ [Kumar 2009]; castanospermine [Kumar 2009]; Cd2+ [Kumar 2009]; Cu2+ [Kumar 2009]; EDTA [Kumar 2009]; Fe3+ [Kumar 2009]; gamma-cyclodextrin [Kumar 2009]; Guanidine-HCl [Kumar 2009]; Hg2+ [Kumar 2009]; iodoacetate [Kumar 2009]; lentiginosine [Kumar 2009]; maltitol [Kumar 2009]; Mn2+ [Kumar 2009]; N-bromosuccinimide [Kumar 2009]; Ni2+ [Kumar 2009]; Pb2+ [Kumar 2009]; trestatin [Kumar 2009]; Tris [Kumar 2009]; Urea [Kumar 2009]; Zn2+ [Kumar 2009]
KM in Aspergillus oryzae: 0.096 mM for maltohexaose [Ono 1988]; 0.097 mM for maltoheptaose [Ono 1988]; 0.116 mM for maltopentaose [Ono 1988]; 0.224 mM for maltotetraose [Ono 1988]; 0.368 mM for maltotriose [Ono 1988]; 1.015 mM for maltose [Ono 1988]; 0.48 mg/ml for starch with glucoamylase II and III. 0.5 mg/ml for starch with glucoamylase I [Mitsue 1979]
Expression in Aspergillus oryzae: down-regulated (little or no expression in submerged fermentation) [Kumar 2009]; up-regulated (about several 100fold increase in expression by starch) [Kumar 2009]
Localisation in Aspergillus oryzae: extracellular (the enzyme is secreted from the cells) [te Biesebeke 2005]; cell wall (the enzyme is adsorbed to the cell wall) [Norouzian 2005]; extracellular [Norouzian 2005]
Source tissue in Aspergillus oryzae: cell culture (solid culture on steamed rice) [Ono 1988, Mitsue 1979]; high enzyme expression in solid-state fermentation on surface of wheat-based solid medium or wheat kernels, evaluation of culture conditions, overview [te Biesebeke 2005]
Post-translational modification in Aspergillus oryzae: glycoprotein (4.8% glucosamine and 7.8% neutral saccharide) [Ono 1988]; glycoprotein [Kleinman 1988, Manjunath 1983, Norouzian 2005, Kumar 2009]; glycoprotein (alpha-D-mannopyranose is the dominant sugar present - about 91 residues. Hexosamine is also present as a minor component, 2.6% of the total carbohydrate. 41 alpha-D-mannopyranose residues are O-2 and O-3 glycosylated and 17 alpha-D-mannopyranose residues are involved in O-4 glycosylation) [Carter 1987]; glycoprotein (O-glycosylation) [Norouzian 2005]
Subunits in Aspergillus oryzae: monomer (1 * 68400, SDS-PAGE) [Ono 1988]; monomer [Manjunath 1983]; the enzyme consists of a catalytic domain and a starch binding domain connected by an O-glycosylated peptide linker located at the N-terminus, the enzyme contains 7 subsites for substrate binding [Norouzian 2005]; fungal glucoamylases contain up to 7 subsites for substrate binding with highly varying affinity, the enzymes have two domains, namely a catalytic domain and a starch binding domain, the two domains are connected by an O-glycosylated polypeptide linker located at the N-terminus [Norouzian 2005]
Molecular weight in Aspergillus oryzae: 68400 Da (1 * 68400, SDS-PAGE) [Ono 1988]; 79500 Da (equilibrium sedimentation) [Ono 1988]; 81000 Da (gel filtration) [Ono 1988]; 54000 Da [Manjunath 1983]; 69000 Da (glucoamylase I, calculation from sedimentation and diffusion data) [Manjunath 1983]; 54000 Da (glucoamylase III, gel filtration) [Mitsue 1979]; 67000 Da (glucoamylase II, gel filtration) [Mitsue 1979]; 68400 Da (SDS-PAGE assumed) [Kumar 2009]
pH optimum in Aspergillus oryzae: 4-4.5 [Ono 1988, Kumar 2009]; 5-5.5 [Manjunath 1983]; 4.5 [Mitsue 1979]
pH range in Aspergillus oryzae: 3-6 (pH 3.0: about 60% of maximal activity, pH 6.0: about 55% of maximal activity) [Ono 1988]
Temperature optimum in Aspergillus oryzae: 56 °C [Ono 1988, Kumar 2009]; 50 °C (glucoamylase II and III) [Mitsue 1979]; 60 °C (glucoamylase I) [Mitsue 1979]
Temperature range in Aspergillus oryzae: 35-60 °C (35°C: about 50% of maximal activity, 60°C: about 90% of maximal activity) [Ono 1988]
pH stability in Aspergillus oryzae: 4.5-8.5 (37°C, 24 h, stable) [Ono 1988]; 5-6 (40°C, 30 min, stable) [Mitsue 1979]
Thermal stability in Aspergillus oryzae: 40 °C (40 min, stable) [Ono 1988]; 46 °C (40 min, about 20% loss of activity) [Ono 1988]; 52 °C (40 min, about 40% loss of activity) [Ono 1988]; 56 °C (40 min, about 85% loss of activity) [Ono 1988]; 60 °C (40 min, complete loss of activity) [Ono 1988]; 60 °C (half-life: 0.35 min) [Kleinman 1988]; 60 °C (half-life: 88 min) [Kleinman 1988]; 65 °C (half-life: 32 min) [Kleinman 1988]; 60 °C (complete loss of activity above) [Mitsue 1979]
Cloning in Aspergillus oryzae: expressed in Saccharomyces cerevisiae [Kotaka 2008]
Purification in Aspergillus oryzae: three enzyme forms: I, II, and III [Mitsue 1979]; ethanol precipitation and affinity chromatography using acarbose [Kumar 2009]
Application in Aspergillus oryzae: industry (the enzyme is useful in industrial applications) [Norouzian 2005]; biofuel production (the sake yeast strains constructed in this study are expected to produce bioethanol from starchy materials such as corn. Furthermore, to improve the efficiency of hydrolysis, a combination of sake yeast and various enzymes that cleave alpha-glucoside bonds shall be used) [Kotaka 2008]; food industry (ethanol production, production of sugars) [Kumar 2009]
Names used in Aspergillus oryzae: glucoamylase [te Biesebeke 2005, Norouzian 2005, Kotaka 2008, Kumar 2009]; amyloglucosidase [Norouzian 2005]; GA [Norouzian 2005]; gamma-amylase [Norouzian 2005]

Protein in Picrophilus torridus: studied in [Serour 2002, Kumar 2009, Eldin 2011]; Q6KYX5 [Schepers 2006]
Natural substrates and products in Picrophilus torridus: 4 glucose <=> glucooligosaccharide + 3 H2O (reversion or condensation reactions are observed when glucoamylase is incubated with 10% glucose) [Serour 2002]; amylopectin + H2O -> beta-D-glucose + ? (104% of activity with soluble starch from potato) [Serour 2002]; amylose + H2O -> beta-D-glucose + ? (74% of activity with soluble starch from potato) [Serour 2002]; dextrin + 6 H2O -> 7 beta-D-glucose (91% of activity with soluble starch from potato) [Serour 2002]; glycogen + 3 H2O -> 4 beta-D-glucose (103% of activity with soluble starch from potato) [Serour 2002]; isomaltose <=> isomaltooligosaccharide (reversion or condensation reactions are observed when glucoamylase is incubated with 10% isomaltose) [Serour 2002]; maltooligosaccharide + H2O -> beta-D-glucose (49% of activity with soluble starch from potato) [Serour 2002]; maltose + H2O -> beta-D-glucose + D-glucose (17% of activity with soluble starch from potato) [Serour 2002]; starch + H2O -> beta-D-glucose + ? (maize starch, 83% of activity with soluble starch from potato) [Serour 2002]; starch + H2O -> beta-D-glucose + ? (native starch from potato, 92% of activity with soluble starch from potato) [Serour 2002]; starch + H2O -> beta-D-glucose + ? (rice starch, 95% of activity with soluble starch from potato) [Serour 2002]; starch + H2O -> beta-D-glucose + ? (soluble starch from potato) [Serour 2002]
Substrates and products in Picrophilus torridus: amylopectin + H2O -> D-glucose + ? (potato amylopectin) [Schepers 2006]; amylose + H2O -> D-glucose + ? (potato amylose type III) [Schepers 2006]; dextrin + 6 H2O -> 7 D-glucose [Schepers 2006]; maltose + H2O -> 2 D-glucose [Schepers 2006]; maltotetraose + H2O -> maltotriose + D-glucose [Schepers 2006]; maltotriose + H2O -> maltose + D-glucose [Schepers 2006]; the intracellular enzyme shows a unique substrate specificity compared to already known glucoamylases, in addition to the hydrolysis of branched and linear alpha-glucans, the purified enzyme preferentially attacks maltotriose, overview, oligossaccharides Dp2, Dp4, Dp5, Dp6, and Dp7 as well as isomaltose, panose, and isopanose are poor substrates [Schepers 2006]; starch + H2O -> D-glucose + ? [Schepers 2006, Kumar 2009]; p-nitrophenyl-alpha-D-glucopyranoside + H2O -> p-nitrophenol + D-glucose [Kumar 2009]
Metals and ions in Picrophilus torridus: CaCl2 (5 mM, 10% increase in activity) [Serour 2002]; CuSO4 (5 mM, 10% increase in activity) [Serour 2002]; FeSO4 (5 mM, 10% increase in activity) [Serour 2002]; MgCl2 (5 mM, 10% increase in activity) [Serour 2002]; Na2MoO4 (5 mM, 10% increase in activity) [Serour 2002]; NaCl (5 mM, 10% increase in activity) [Serour 2002]; ZnCl2 (5 mM, 10% increase in activity) [Serour 2002]; Ba2+ (stimulates activity) [Kumar 2009]; Ca2+ (stimulates activity) [Kumar 2009]; Co2+ (stimulates activity) [Kumar 2009]; Cu2+ (inhibitor and activator) [Kumar 2009]; Fe2+ (stimulates activity) [Kumar 2009]; Mg2+ (stimulates activity) [Kumar 2009]; Mn2+ (inhibitor and activator) [Kumar 2009]; Na+ (stimulates activity) [Kumar 2009]; Sn2+ (stimulates activity) [Kumar 2009]; Zn2+ (inhibitor and activator) [Kumar 2009]; Ca2+ (required) [Eldin 2011]
Inhibitors (-) in Picrophilus torridus: sodiumdodecylsulfate (3 mM, complete inhibition) [Serour 2002]; Urea (5 M, complete inhibition) [Serour 2002]; 1,2,7-trihydroxyindolizidine [Kumar 2009]; 1,7-dihydroxyindolizidine [Kumar 2009]; 1-deoxynojirimycin [Kumar 2009]; 2-Amino-2-ethyl-1,3-propanediol [Kumar 2009]; 2-epilentiginosine [Kumar 2009]; 4-chloromercuribenzoate [Kumar 2009]; Ag+ [Kumar 2009]; Al3+ [Kumar 2009]; alpha-cyclodextrin [Kumar 2009]; amino alcohols [Kumar 2009]; beta-cyclodextrin [Kumar 2009]; Ca2+ [Kumar 2009]; castanospermine [Kumar 2009]; Cd2+ [Kumar 2009]; Cu2+ [Kumar 2009]; EDTA [Kumar 2009]; Fe3+ [Kumar 2009]; gamma-cyclodextrin [Kumar 2009]; Guanidine-HCl [Kumar 2009]; Hg2+ [Kumar 2009]; iodoacetate [Kumar 2009]; lentiginosine [Kumar 2009]; maltitol [Kumar 2009]; Mn2+ [Kumar 2009]; N-bromosuccinimide [Kumar 2009]; Ni2+ [Kumar 2009]; Pb2+ [Kumar 2009]; trestatin [Kumar 2009]; Tris [Kumar 2009]; Urea [Kumar 2009]; Zn2+ [Kumar 2009]
KM in Picrophilus torridus: 1.9 mM for maltotriose (pH 5.0, 50°C, recombinant enzyme) [Schepers 2006]; 4.9 mM for maltose (pH 5.0, 50°C, recombinant enzyme) [Schepers 2006]; 9.9 mM for maltotetraose (pH 5.0, 50°C, recombinant enzyme) [Schepers 2006]; for starch (value is between 2.5 and 4.35 mg/ml) [Kumar 2009]
Specific activity in Picrophilus torridus: 3-8 µmol/min/mg [Serour 2002]
Localisation in Picrophilus torridus: extracellular [Schepers 2006]; intracellular [Schepers 2006]; the extracellular enzyme contains a signal sequence [Schepers 2006]
Source tissue in Picrophilus torridus: cell culture (optimal growth at pH 0.7 and 60 °C) [Schepers 2006]; commercial preparation [Eldin 2011]
Post-translational modification in Picrophilus torridus: the extracellular enzyme contains a signal sequence [Schepers 2006]
Variants in Picrophilus torridus: preparation of Ca-alginate gel beads, activation by p-benzoquinoone, and immobilization of purified enzyme, method, development, comparison of catalytic activities of free and immobilized enzyme, overview. Km values of free and entrapped glucoamylase are almost identical, while the covalently immobilized enzyme shows the lowest affinity for substrate. The covalently immobilized enzyme retains its activity over 36 days of shelf storage and after 30 repeated use runs [Eldin 2011]
Subunits in Picrophilus torridus: x * 133000 + x * 90000, SDS-PAGE [Serour 2002]; x * 92000, extracellular enzyme [Schepers 2006]; tetramer (4 * 73000, intracellular enzyme, SDS-PAGE) [Schepers 2006]
Molecular weight in Picrophilus torridus: 90000 Da (x * 133000 + x * 90000, SDS-PAGE) [Serour 2002]; 133000 Da (x * 133000 + x * 90000, SDS-PAGE) [Serour 2002]; 73000 Da (4 * 73000, intracellular enzyme, SDS-PAGE) [Schepers 2006]; 92000 Da (x * 92000, extracellular enzyme) [Schepers 2006]; 292000 Da (recombinant intracellular enzyme, native PAGE) [Schepers 2006]; value between 85000 and 14000 [Kumar 2009]
pH optimum in Picrophilus torridus: 2 [Serour 2002, Kumar 2009]; 2 (extracellular enzyme) [Schepers 2006]; 5 (intracellular enzyme) [Schepers 2006]; 2 (both free and immobilized enzymes) [Eldin 2011]
pH range in Picrophilus torridus: 1-5 (approx. 60% of maximal activity at pH 1.0, almost no activity at pH 5.0) [Serour 2002]; 4 (extracellular enzyme) [Schepers 2006]; 4.5-6.5 (intracellular enzyme) [Schepers 2006]; 1-5 (activity range of both free and immobilized enzymes, profiles, overview) [Eldin 2011]
Temperature optimum in Picrophilus torridus: 90 °C [Serour 2002, Kumar 2009]; 50 °C (intracellular enzyme) [Schepers 2006]; 90 °C (extracellular enzyme) [Schepers 2006]; 80 °C (both free and immobilized enzymes) [Eldin 2011]
Temperature range in Picrophilus torridus: 50-100 °C (approx. 20% of maximal activity at 50°C and 100°C, respectively) [Serour 2002]; 30-65 °C (intracellular enzyme) [Schepers 2006]; 50-100 °C (extracellular enzyme) [Schepers 2006]
pI in Picrophilus torridus: 4.5 (isoelectric focusing) [Serour 2002]; 4.5-4.8 [Kumar 2009]
pH stability in Picrophilus torridus: 1.4 (no loss of activity after 6 h at 70°C) [Serour 2002]; 7 (39% loss of activity after 6 h at 70°C) [Serour 2002]; 8 (77% loss of activity after 6 h at 70°C) [Serour 2002]
Thermal stability in Picrophilus torridus: 70 °C (no loss of activity after 24 h, 90% loss of activity after 60 h) [Serour 2002]; 80 °C (no loss of activity after 24 h, 90% loss of activity after 60 h) [Serour 2002]; 90 °C (no loss of activity after 12 h, 50% loss of activity after 24 h) [Serour 2002]; 50 °C (purified recombinant intracellular enzyme, 48 h, stable) [Schepers 2006]; 55 °C (purified recombinant intracellular enzyme, half-life is 8 h) [Schepers 2006]; 60 °C (purified recombinant intracellular enzyme, half-life is 1 h) [Schepers 2006]; 65 °C (purified recombinant intracellular enzyme, inctivation within 5 min) [Schepers 2006]
Cloning in Picrophilus torridus: phylogenetic tree, expression of the intracellular enzyme in Escherichia coli [Schepers 2006]
Purification in Picrophilus torridus: Superdex 200, Superose 12 [Serour 2002]; recombinant intracellular enzyme 37fold from Escherichia coli by heat treatment at 70°C for 30 min, anion exchange chromatography, and gel filtration to homogeneity [Schepers 2006]; ultrafiltration, gel filtration, affinity chromatography [Kumar 2009]
Application in Picrophilus torridus: food industry (ethanol production, production of sugars) [Kumar 2009]
Names used in Picrophilus torridus: glucoamylase [Schepers 2006, Kumar 2009, Eldin 2011]

Protein in Saccharomyces cerevisiae: studied in [Pugh 1989, Saville 2006, Kumar 2009, Kilonzo 2009]; 1ab [Kleinman 1988]; strains DI-10, DI-11, and DI-20 [Peres 2006]; var. diastaticus [Marin-Navarro 2011]
Natural substrates and products in Saccharomyces cerevisiae: glucoamylase is an exoglycosidase responsible for hydrolyzing the terminal alpha-1,4 glucosidic bonds of dextrins and related oligo- and polysaccharides, the reaction involves a proton transfer by acid catalysis, followed by formation of a transition state analogous to an oxocarbonium ion, and finally, a base-catalyzed nucleophilic attack of water, glutamic acid present in different regions of the enzyme-active site acts as the acid and base catalysts required for the reaction [Saville 2006]; starch + H2O -> D-glucose + ? (the enzyme plays a role in the saccharification and fermentation of amylaceous substrates, notably in high cell density processes) [Peres 2006]
Substrates and products in Saccharomyces cerevisiae: glycogen + H2O -> glucose + ? [Pugh 1989, Kleinman 1988]; maltose + H2O -> 2 glucose [Pugh 1989, Kleinman 1988]; maltotriose + H2O -> maltose + glucose [Pugh 1989, Kleinman 1988]; no hydrolysis of alpha-1,6 linkages [Pugh 1989, Kleinman 1988]; amylopectin + H2O -> D-glucose + ? [Kleinman 1988]; dextrin + H2O -> ? [Kleinman 1988]; isomaltose + H2O -> glucose [Kleinman 1988]; maltoheptaose + H2O -> ? [Kleinman 1988]; maltohexaose + H2O -> ? [Kleinman 1988]; maltopentaose + H2O -> ? [Kleinman 1988]; maltotetraose + H2O -> ? [Kleinman 1988]; maltodextrin + H2O -> D-glucose + ? (from corn mash) [Saville 2006]; starch + H2O -> D-glucose + ? (soluble starch) [Peres 2006]; p-nitrophenyl-alpha-D-glucopyranoside + H2O -> p-nitrophenol + D-glucose [Kumar 2009]; starch + H2O -> D-glucose + ? [Kumar 2009]; soluble starch + H2O -> ? [Marin-Navarro 2011]
Metals and ions in Saccharomyces cerevisiae: Ba2+ (stimulates activity) [Kumar 2009]; Ca2+ (stimulates activity) [Kumar 2009]; Co2+ (stimulates activity) [Kumar 2009]; Cu2+ (inhibitor and activator) [Kumar 2009]; Fe2+ (stimulates activity) [Kumar 2009]; Mg2+ (stimulates activity) [Kumar 2009]; Mn2+ (inhibitor and activator) [Kumar 2009]; Na+ (stimulates activity) [Kumar 2009]; Sn2+ (stimulates activity) [Kumar 2009]; Zn2+ (inhibitor and activator) [Kumar 2009]
Inhibitors (-) in Saccharomyces cerevisiae: D-glucose (strong product inhibition) [Saville 2006]; 1,2,7-trihydroxyindolizidine [Kumar 2009]; 1,7-dihydroxyindolizidine [Kumar 2009]; 1-deoxynojirimycin [Kumar 2009]; 2-Amino-2-ethyl-1,3-propanediol [Kumar 2009]; 2-epilentiginosine [Kumar 2009]; 4-chloromercuribenzoate [Kumar 2009]; Ag+ [Kumar 2009]; Al3+ [Kumar 2009]; alpha-cyclodextrin [Kumar 2009]; amino alcohols [Kumar 2009]; beta-cyclodextrin [Kumar 2009]; Ca2+ [Kumar 2009]; castanospermine [Kumar 2009]; Cd2+ [Kumar 2009]; Cu2+ [Kumar 2009]; EDTA [Kumar 2009]; Fe3+ [Kumar 2009]; gamma-cyclodextrin [Kumar 2009]; Guanidine-HCl [Kumar 2009]; Hg2+ [Kumar 2009]; iodoacetate [Kumar 2009]; lentiginosine [Kumar 2009]; maltitol [Kumar 2009]; Mn2+ [Kumar 2009]; N-bromosuccinimide [Kumar 2009]; Ni2+ [Kumar 2009]; Pb2+ [Kumar 2009]; trestatin [Kumar 2009]; Tris [Kumar 2009]; Urea [Kumar 2009]; Zn2+ [Kumar 2009]
KM in Saccharomyces cerevisiae: 3.54 mM for maltose [Kleinman 1988]; 3.65 mM for maltohexaose [Kleinman 1988]; 3.79 mM for maltotriose [Kleinman 1988]; 4.12 mM for maltotetraose [Kleinman 1988]; 4.15 mM for maltoheptaose [Kleinman 1988]; 4.33 mM for maltopentaose [Kleinman 1988]; 36.47 mM for isomaltose [Kleinman 1988]; biphasic kinetics for maltodextrin degradation [Saville 2006]; for starch (value is 0.44 g/l) [Kumar 2009]
kcat in Saccharomyces cerevisiae: 6 s-1 for isomaltose [Kleinman 1988]; 52 s-1 for maltose [Kleinman 1988]; 328 s-1 for glycogen [Kleinman 1988]; 330 s-1 for maltotriose [Kleinman 1988]; 413 s-1 for Dextrin [Kleinman 1988]; 428 s-1 for starch (soluble) [Kleinman 1988]; 683 s-1 for amylopectin [Kleinman 1988]; 717 s-1 for maltohexaose [Kleinman 1988]; 720 s-1 for maltotetraose [Kleinman 1988]; 800 s-1 for maltopentaose [Kleinman 1988]; 823 s-1 for maltoheptaose [Kleinman 1988]
Specific activity in Saccharomyces cerevisiae: 9.665 µmol/min/mg [Pugh 1989]; 1 µmol/min/mg [Kleinman 1988]; fermentation activity of diverse commercial enzyme samples, overview [Saville 2006]
Function in Saccharomyces cerevisiae: the replacement of native beta-glucosidase Bgl1 signal peptide by that of Sta1, SPS-Bgl1, increases the production of the enzyme by about threefold without affecting the ratio between the values of activity associated to cells and free in the medium [Marin-Navarro 2011]
Localisation in Saccharomyces cerevisiae: extracellular [Kleinman 1988, Kilonzo 2009]; cell surface (the extracellular enzyme is attached to the cell wall) [Peres 2006]; extracellular (secretion) [Peres 2006]
Source tissue in Saccharomyces cerevisiae: sporulating cell [Pugh 1989]; commercial preparation [Saville 2006]; cell culture (cell culture growth conditions, optimization, partition factors, overview) [Peres 2006]
Post-translational modification in Saccharomyces cerevisiae: glycoprotein (80% of the enzyme is carbohydrate) [Kleinman 1988]; glycoprotein [Peres 2006, Kumar 2009]
Variants in Saccharomyces cerevisiae: construction of a series of hybrid enzymes by interchanging domains of glucoamylase Sta1 from Saccharomyces cerevisiae and beta-glucosidase Bgl1 from Saccharomycopsis fibuligera strain ATCC 9947 based on the homology-based structural models of the two proteins. The replacement of native Bgl1 signal peptide by that of Sta1, SPS-Bgl1, increases the production of the enzyme by about threefold without affecting the ratio between the values of activity associated to cells and free in the medium [Marin-Navarro 2011]
Subunits in Saccharomyces cerevisiae: tetramer (4 * 72000, SDS-PAGE) [Kleinman 1988]; glucoamylase is a two-domain protein composed by a N-terminal serinethreonine-rich domain and a C-terminal domain with the typical structure of the catalytic domain of fungal glucoamylases [Marin-Navarro 2011]
Molecular weight in Saccharomyces cerevisiae: 90000 Da (sucrose density gradient sedimentation) [Pugh 1989]; 72000 Da (4 * 72000, SDS-PAGE) [Kleinman 1988]; 250000 Da (SDS-PAGE, assumed) [Kumar 2009]
pH optimum in Saccharomyces cerevisiae: 5.5 (hydrolysis of glycogen) [Pugh 1989]; 4.5-6.5 [Kleinman 1988]; 3.6-5.2 (broad pH optimum) [Saville 2006]; 4-4.5 [Peres 2006]; 5 (assay at) [Marin-Navarro 2011]
pH range in Saccharomyces cerevisiae: 2-8 [Peres 2006]; 4.5-6.5 [Kumar 2009]
Temperature optimum in Saccharomyces cerevisiae: 55 °C [Saville 2006]; 50-60 °C [Peres 2006]; 30 °C [Kumar 2009]; 37 °C (assay at) [Marin-Navarro 2011]
Temperature range in Saccharomyces cerevisiae: 35-55 °C [Saville 2006]; 30-70 °C [Peres 2006]
pI in Saccharomyces cerevisiae: 4.62 [Kumar 2009]
Thermal stability in Saccharomyces cerevisiae: 60 °C (half-life: 26 min) [Kleinman 1988]; 65 °C (half-life: 6 min) [Kleinman 1988]
Purification in Saccharomyces cerevisiae: gel filtration [Kumar 2009]
Application in Saccharomyces cerevisiae: energy production (the enzyme is useful in fuel ethanol production, enzyme properties and performance, overview) [Saville 2006]; industry (glucoamylases have been used with alpha-amylases for the industrial conversion of starch into glucose, intact cells of thermotolerant yeasts can be used as colloidal biocatalysts in starch degradation processes) [Peres 2006]; food industry (ethanol production, production of sugars) [Kumar 2009]
Names used in Saccharomyces cerevisiae: glucoamylase [Saville 2006, Peres 2006, Kumar 2009, Kilonzo 2009, Marin-Navarro 2011]; Sta1 [Marin-Navarro 2011]

Protein in Aspergillus phoenicis: studied in [Manjunath 1983, Inokuchi 1981, Takahashi 1981, Norouzian 2005, Kumar 2009, Benassi 2014]
Reaction and mechanism in Aspergillus phoenicis: (alpha-D-glucopyranosyl-(1-4))n-alpha-D-glucopyranose + H2O = (alpha-D-glucopyranosyl-(1-4))n-1-alpha-D-glucopyranose + beta-D-glucopyranose (cleavage of alpha-1,4-linkages is preferred to cleavage of alpha-1,6-linkages) [Norouzian 2005]
Natural substrates and products in Aspergillus phoenicis: starch + H2O -> starch + beta-D-glucose (the enzyme is required for degradation of raw starch) [Norouzian 2005]
Substrates and products in Aspergillus phoenicis: amylopectin + H2O -> D-glucose + ? [Manjunath 1983, Inokuchi 1981, Takahashi 1981]; amylose + H2O -> glucose + ? [Manjunath 1983, Inokuchi 1981, Takahashi 1981]; dextrin + H2O -> ? [Manjunath 1983, Inokuchi 1981, Takahashi 1981]; isomaltose + H2O -> glucose [Manjunath 1983, Inokuchi 1981, Takahashi 1981]; maltose + H2O -> 2 glucose [Manjunath 1983, Inokuchi 1981, Takahashi 1981]; maltotriose + H2O -> maltose + glucose [Manjunath 1983, Inokuchi 1981, Takahashi 1981]; 4-nitrophenyl alpha-D-glucoside + H2O -> 4-nitrophenol + D-glucose [Inokuchi 1981, Takahashi 1981]; glycogen + H2O -> glucose + ? [Inokuchi 1981]; phenyl alpha-maltoside + H2O -> glucose + phenyl alpha-glucoside [Inokuchi 1981, Takahashi 1981]; glycogen + H2O -> glucose + ? (amylose A, n = 25 and amylose B, n = 130) [Takahashi 1981]; starch + H2O -> glucose + ? (soluble) [Takahashi 1981]; starch + H2O -> starch + beta-D-glucose (the enzyme contains 7 subsites for substrate binding, subsite affinities) [Norouzian 2005]; p-nitrophenyl-alpha-D-glucopyranoside + H2O -> p-nitrophenol + D-glucose [Kumar 2009]; starch + H2O -> D-glucose + ? (product: sole product) [Benassi 2014]
Metals and ions in Aspergillus phoenicis: Ba2+ (stimulates activity) [Kumar 2009]; Ca2+ (stimulates activity) [Kumar 2009]; Co2+ (stimulates activity) [Kumar 2009]; Cu2+ (inhibitor and activator) [Kumar 2009]; Fe2+ (stimulates activity) [Kumar 2009]; Mg2+ (stimulates activity) [Kumar 2009]; Mn2+ (inhibitor and activator) [Kumar 2009]; Na+ (stimulates activity) [Kumar 2009]; Sn2+ (stimulates activity) [Kumar 2009]; Zn2+ (inhibitor and activator) [Kumar 2009]; Ca2+ (5 mM, 230% of initial activity) [Benassi 2014]; Co2+ (5 mM, 131% of initial activity) [Benassi 2014]; Mn2+ (5 mM, 276% of initial activity) [Benassi 2014]
Activators (+) in Aspergillus phoenicis: Na2HPO4 (5 mM, 120% of initial activity) [Benassi 2014]; NaCl (5 mM, 117% of initial activity) [Benassi 2014]
Inhibitors (-) in Aspergillus phoenicis: Hg2+ (1 mM, 48% inhibition, glucoamylase M2) [Inokuchi 1981]; Mn2+ (1 mM, 12% inhibition, glucoamylase M2) [Inokuchi 1981]; Hg2+ (1 mM, 49% inhibition, glucoamylase M1) [Takahashi 1981]; Mn2+ [Takahashi 1981, Kumar 2009]; Pb2+ (glucoamylase M2) [Takahashi 1981]; 1,2,7-trihydroxyindolizidine [Kumar 2009]; 1,7-dihydroxyindolizidine [Kumar 2009]; 1-deoxynojirimycin [Kumar 2009]; 2-Amino-2-ethyl-1,3-propanediol [Kumar 2009]; 2-epilentiginosine [Kumar 2009]; 4-chloromercuribenzoate [Kumar 2009]; Ag+ [Kumar 2009]; Al3+ [Kumar 2009]; alpha-cyclodextrin [Kumar 2009]; amino alcohols [Kumar 2009]; beta-cyclodextrin [Kumar 2009]; Ca2+ [Kumar 2009]; castanospermine [Kumar 2009]; Cd2+ [Kumar 2009]; Cu2+ [Kumar 2009]; EDTA [Kumar 2009]; Fe3+ [Kumar 2009]; gamma-cyclodextrin [Kumar 2009]; Guanidine-HCl [Kumar 2009]; Hg2+ [Kumar 2009]; iodoacetate [Kumar 2009]; lentiginosine [Kumar 2009]; maltitol [Kumar 2009]; N-bromosuccinimide [Kumar 2009]; Ni2+ [Kumar 2009]; Pb2+ [Kumar 2009]; trestatin [Kumar 2009]; Tris [Kumar 2009]; Urea [Kumar 2009]; Zn2+ [Kumar 2009]; Ba2+ (5 mM, 90% residual activity) [Benassi 2014]; Fe3+ (5 mM, 83% residual activity) [Benassi 2014]; Mg2+ (5 mM, 85% residual activity) [Benassi 2014]; Pb2+ (5 mM, 77% residual activity) [Benassi 2014]
KM in Aspergillus phoenicis: 0.92% for soluble starch, glucoamylase M2 [Inokuchi 1981]; 0.146 mM for amylose (glucoamylase M2) [Inokuchi 1981]; 0.73 mM for Dextrin (glucoamylase M2) [Inokuchi 1981]; 1.25 mM for glycogen (glucoamylase M2) [Inokuchi 1981]; 1.4 mM for maltotriose (glucoamylase M2) [Inokuchi 1981]; 1.65 mM for amylopectin (glucoamylase M2) [Inokuchi 1981]; 3 mM for maltose (glucoamylase M2) [Inokuchi 1981]; 5.6 mM for p-nitrophenyl-alpha-D-glucoside (glucoamylase M2) [Inokuchi 1981]; 10 mM for Phenyl-alpha-maltoside (glucoamylase M2) [Inokuchi 1981]; 36.4 mM for isomaltose (glucoamylase M2) [Inokuchi 1981]
Specific activity in Aspergillus phoenicis: 32.6 µmol/min/mg (glucoamylase M1) [Inokuchi 1981]; 40.8 µmol/min/mg (glucoamylase M2) [Inokuchi 1981]
Expression in Aspergillus phoenicis: down-regulated (enzyme expression is inhibited by glucose) [Benassi 2014]; up-regulated (enzyme expression is induced by maltose) [Benassi 2014]
Localisation in Aspergillus phoenicis: extracellular [Norouzian 2005]
Post-translational modification in Aspergillus phoenicis: glycoprotein (carbohydrate groups seem to play an important role in stabilizing the structure against inactivation by heat and storage) [Manjunath 1983]; glycoprotein (glucoamylase II contains 40 mol of carbohydrate per mol of enzyme) [Manjunath 1983]; glycoprotein (glucoamylase M1 contains 102 mol of carbohydrate per mol of enzyme, glucoamylase M2 contains 57 mol of carbohydrate per mol of enzyme) [Manjunath 1983]; glycoprotein (contains 0.55% glucosamine and 12% neutral sugar which consists of a large amount of mannose and small amounts of galactose and glucose) [Inokuchi 1981]; glycoprotein (glucoamylase M1 contains 18% neutral sugar and 0.77% glucosamine) [Takahashi 1981]; glycoprotein (O-glycosylation) [Norouzian 2005]; glycoprotein [Kumar 2009]
Subunits in Aspergillus phoenicis: x * 90000, glucoamylase I, SDS-PAGE [Manjunath 1983, Takahashi 1981]; x * 70000, glucoamylase M2, SDS-PAGE [Manjunath 1983, Inokuchi 1981]; the enzyme consists of a catalytic domain and a starch binding domain connected by an O-glycosylated peptide linker located at the N-terminus, the enzyme contains 7 subsites for substrate binding [Norouzian 2005]

References:
[Pugh 1989] Pugh, T.A.; Shah, J.C.; Magee, P.T.; Calncy, M.J. Characterization and localization of the sporulation glucoamylase of Saccharomyces cerevisiae (1989), Biochim. Biophys. Acta, 994, 200-209.
[Ono 1988] Ono, K.; Shigeta, S.; Oka, S. Effective purification of glucoamylase in Koji, a solid culture of Aspergillus oryzae on steamed rice, by affinity chromatography using an immobilized acarbose (BAY g-5421) (1988), Agric. Biol. Chem., 52, 1707-1714.
[Kleinman 1988] Kleinman, M.J.; Wilkinson, A.E.; Wright, I.P.; Evans, I.H.; Bevan, E.A. Purification and properties of an extracellular glucoamylase from a diastatic strain of Saccharomyces cerevisiae (1988), Biochem. J., 249, 163-170.
[Carter 1987] Carter, R.D.; Hu, S.; Dill, K. 13C n.m.r. studies of the carbohydrate portion of glucoamylase from Aspergillus oryzae (1987), Int. J. Biol. Macromol., 9, 269-272.
[Manjunath 1983] Manjunath, P.; Shenoy, B.C.; Raghavendra Roa, M.R. Fungal glucoamylases (1983), J. Appl. Biochem., 5, 235-260.
[Inokuchi 1981] Inokuchi, N.; Takahashi, T.; Irie, M. Purification and characterization of a minor glucoamylase from Aspergillus saitoi (1981), J. Biochem., 90, 1055-1067.
[Takahashi 1981] Takahashi, T.; Inokuchi, N.; Irie, M. Purification and characterization of a glucoamylase from Aspergillus saitoi (1981), J. Biochem., 89, 125-134.
[Mitsue 1979] Mitsue, T.; Saha, B.C.; Ueda, S. Glucoamylase of Aspergillus oryzae cultured on steamed rice (1979), J. Appl. Biochem., 1, 410-422.
[Razzaque 1978] Razzaque, A.; Ueda, S. Glucoamylase of Aspergillus oryzae (1978), J. Ferment. Technol., 56, 296-302.
[Serour 2002] Serour, E.; Antranikian, G. Novel thermoactive glucoamylases from the thermoacidophilic Archaea Thermoplasma acidophilum, Picrophilus torridus and Picrophilus oshimae (2002), Antonie van Leeuwenhoek, 81, 73-83.
[te Biesebeke 2005] te Biesebeke, R.; van Biezen, N.; de Vos, W.M.; van den Hondel, C.A.; Punt, P.J. Different control mechanisms regulate glucoamylase and protease gene transcription in Aspergillus oryzae in solid-state and submerged fermentation (2005), Appl. Microbiol. Biotechnol., 67, 75-82.
[Norouzian 2005] Norouzian, D.; Akbarzadeh, A.; Scharer, J.M.; Moo Young, M. Fungal glucoamylases (2005), Biotechnol. Adv., 24, 80-85.
[Saville 2006] Saville, B.A.; Huang, C.; Yacyshyn, V.; Desbarats, A. Properties and performance of glucoamylases for fuel ethanol production (2006), Appl. Biochem. Biotechnol., 129-132, 180-194.
[Dock 2008] Dock, C.; Hess, M.; Antranikian, G. A thermoactive glucoamylase with biotechnological relevance from the thermoacidophilic euryarchaeon Thermoplasma acidophilum (2008), Appl. Microbiol. Biotechnol., 78, 105-114.
[Schepers 2006] Schepers, B.; Thiemann, V.; Antranikian, G. Characterization of a novel glucoamylase from the thermoacidophilic archaeon Picrophilus torridus heterologously expressed in E. coli (2006), Eng. Life Sci., 6, 311-317.
[Peres 2006] Peres, M.F.; Souza, C.S.; Thomaz, D.; de Souza, A.R.; Laluce, C. Partitioning of the glucoamylase activity at the cell surfaces in cultures of Saccharomyces (2006), Process Biochem., 41, 20-27.
[Kotaka 2008] Kotaka, A.; Sahara, H.; Hata, Y.; Abe, Y.; Kondo, A.; Kato-Murai, M.; Kuroda, K.; Ueda, M. Efficient and direct fermentation of starch to ethanol by sake yeast strains displaying fungal glucoamylases (2008), Biosci. Biotechnol. Biochem., 72, 1376-1379.
[Kumar 2009] Kumar, P.; Satyanarayana, T. Microbial glucoamylases: characteristics and applications (2009), Crit. Rev. Biotechnol., 29, 225-255.
[Kilonzo 2009] Kilonzo, P.M.; Margaritis, A.; Bergougnou, M.A. Plasmid stability and kinetics of continuous production of glucoamylase by recombinant Saccharomyces cerevisiae in an airlift bioreactor (2009), J. Ind. Microbiol. Biotechnol., 36, 1157-1169.
[Eldin 2011] Eldin, M.S.; Seuror, E.I.; Nasr, M.A.; Tieama, H.A. Affinity covalent immobilization of glucoamylase onto p-benzoquinone-activated alginate beads: II. Enzyme immobilization and characterization (2011), Appl. Biochem. Biotechnol., 164, 45-57.
[Marin-Navarro 2011] Marin-Navarro, J.; Gurgu, L.; Alamar, S.; Polaina, J. Structural and functional analysis of hybrid enzymes generated by domain shuffling between Saccharomyces cerevisiae (var. diastaticus) Sta1 glucoamylase and Saccharomycopsis fibuligera Bgl1 beta-glucosidase (2011), Appl. Microbiol. Biotechnol., 89, 121-130.
[Benassi 2014] Benassi, V.M.; Pasin, T.M.; Facchini, F.D.; Jorge, J.A.; Teixeira de Moraes Polizeli, M.d.e..L. A novel glucoamylase activated by manganese and calcium produced in submerged fermentation by Aspergillus phoenicis (2014), J. Basic Microbiol., 54, 333-339.